Serum and Antibodies of Glaucoma Patients Lead to Changes in the Proteome, Especially Cell Regulatory Proteins, in Retinal Cells
Serum and Antibodies of Glaucoma Patients Lead to Changes in the Proteome, Especially Cell Regulatory Proteins, in Retinal Cells. Katharina Bell, et al. PLoS One. 2012;7(10):e46910. PMC3469602, F4

shows changes of proteins belonging to apoptosis pathways in the cells incubated with POAG serum. Red highlighting shows a significant up-regulation of the protein in the cells whereas green highlighting demonstrates a significant down-regulation, both in a pro-apoptotic manner. The pro-apoptotic proteins BAK, BAX and GAS2 were up-regulated whereas the anti-apoptotic protein PARP was significantly down-regulated in the cells incubated with POAG serum. The pathway was built using the Ingenuity pathway analysis software.

Possible Homo sapiens genes, matched automatically to the figure's text: TNF, FAS, BID, ENDOG, DIABLO, HTRA2, CAD
